Tmprss11f (MGI:MGI:2442348)
Organism: Mus musculus
Type: Gene Ontology causal activity model

Annotated activities:
- Tmprss11f acts causally upstream of or within establishment of skin barrier [PMID 31501243]
Other statements:
- Tmprss11f (located in cell surface) [PMID 28338078]